Tomm40 (MGI:MGI:1858259)
Organism: Mus musculus
Type: Gene Ontology causal activity model

Other statements:
- Tomm40 (located in mitochondrial membrane (part of T cell)) [direct assay: PMID 15136728]
- Tomm40 (located in mitochondrial outer membrane) [direct assay: PMID 28376086]
- Tomm40 (located in mitochondrion (part of brain)) [high throughput direct assay: PMID 14651853]
- Tomm40 (located in mitochondrion (part of hepatocyte)) [direct assay: PMID 12931191]
- Tomm40 (located in mitochondrion (part of liver)) [high throughput direct assay: PMID 14651853]
- Tomm40 (located in mitochondrion (part of metanephros)) [high throughput direct assay: PMID 14651853]
- Tomm40 (located in mitochondrion) [high throughput direct assay: PMID 18614015]